MNXR134819: FACOAL170(anteiso)

Reaction: diphosphate + fa12coa + AMP = ATP + fa12 + CoA
Not balanced or not checked.
Compounds:
- diphosphate (MNXM11; chebi:33019), HO7P2, charge -3, SMILES [H]OP(=O)([O-])OP(=O)([O-])[O-]
- fa12coa (MNXM5742; seedM:cpd11434)
- AMP (MNXM728294; chebi:456215), C10H12N5O7P, charge -2, SMILES NC1=NC=NC2=C1N=CN2[C@@H]1O[C@H](COP(=O)([O-])[O-])[C@@H](O)[C@H]1O
- ATP (MNXM3; chebi:30616), C10H12N5O13P3, charge -4, SMILES NC1=NC=NC2=C1N=CN2[C@@H]1O[C@H](COP(=O)([O-])OP(=O)([O-])OP(=O)([O-])[O-])[C@@H](O)[C@H]1O
- fa12 (MNXM4587; seedM:cpd11433)
- CoA (MNXM727276; chebi:57287), C21H32N7O16P3S, charge -4, SMILES CC(C)(COP(=O)([O-])OP(=O)([O-])OC[C@H]1O[C@@H](N2C=NC3=C2N=CN=C3N)[C@H](O)[C@@H]1OP(=O)([O-])[O-])[C@@H](O)C(=O)NCCC(=O)NCCS
EC numbers: 6.2.1.3 (long-chain-fatty-acid--CoA ligase)

The same reaction in each source database:
- ModelSEED rxn05251 (FACOAL170(anteiso); fatty-acid--CoA ligase (anteiso-C17:0)): ATP + CoA + fa12 = PPi + AMP + fa12coa
